Type: small molecule
Organism: Homo sapiens

Curated causal relations that act on it:
1. SLC38A9 (Neutral amino acid transporter 9) up-regulates the quantity of [this small molecule] by relocalization.
  Evidence (PMID 29053970; Homo sapiens): SLC38A9 mediates the transport, in an arginine-regulated fashion, of many essential amino acids out of lysosomes, including [this small molecule], which mTORC1 senses through the cytosolic Sestrin proteins
2. Multiaminoacyl-tRNA synthetase (complex: EEF1E1, EPRS1, DARS1, IARS1, QARS1, RARS1, MARS1, AIMP1, AIMP2, KARS1, LARS1) down-regulates the quantity of [this small molecule] by chemical modification.
  Evidence (PMID 28271488; Homo sapiens): Aminoacyl-tRNA synthetases (AARSs) are essential enzymes that specifically aminoacylate one tRNA molecule by the cognate amino acid. In mammals, nine synthetases, those specific for amino acids Arg, Asp, Gln, Glu, Ile, Leu, Lys, Met and Pro, associate into a multi-aminoacyl-tRNA synthetase complex, an association which is believed to play a key role in the cellular organization of translation, but also in the regulation of the translational and nontranslational functions of these enzymes.

Regulated entity: leucine
Identifier: CHEBI:25017